SBML model, repository sybila/biodivine-boolean-models: T-LGL Survival Network 2008 (part 2 of 2)

Publication: PMID 18852469

T cell large granular lymphocyte (T-LGL) leukemia features a clonal expansion of antigen-primed, competent, cytotoxic T lymphocytes (CTL). To systematically understand signaling components that determine the survival of CTL in T-LGL leukemia, we constructed a T-LGL survival signaling network by integrating the signaling pathways involved in normal CTL activation and the known deregulations of survival signaling in leukemic T-LGL. This network was subsequently translated into a predictive, discrete, dynamic model. Our model suggests that the persistence of IL-15 and PDGF is sufficient to reproduce all known deregulations in leukemic T-LGL. This finding leads to the following predictions: (i) Inhibiting PDGF signaling induces apoptosis in leukemic T-LGL. (ii) Sphingosine kinase 1 and NF?B are essential for the long-term survival of CTL in T-LGL leukemia. (iii) NF?B functions downstream of PI3K and prevents apoptosis through maintaining the expression of myeloid cell leukemia sequence 1. (iv) T box expressed in T cells (T-bet) should be constitutively activated concurrently with NF?B activation to reproduce the leukemic T-LGL phenotype. We validated these predictions experimentally. Our study provides a model describing the signaling network involved in maintaining the long-term survival of competent CTL in humans. The model will be useful in identifying potential therapeutic targets for T-LGL leukemia and generating long-term competent CTL necessary for tumor and cancer vaccine development.

- DISC: symbol S_53; in cytosol; initial 0; levels 0-1. Death inducing signaling complex UniProt AcessionID: O14763 For more info: http://www.ncbi.nlm.nih.gov/mesh/?term=death+inducing+signaling+complex
- STAT3: symbol S_54; in cytosol; initial 0; levels 0-1. signal transducer and activator of transcription 3 (acute-phase response factor) (STAT3) UniProt Accession ID: P40763 Gene Name: STAT3 Gene ID: 6774 signal tra
- P27: symbol S_55; in cytosol; initial 0; levels 0-1. cyclin-dependent kinase inhibitor 2B (CDKN2B) UniProt Accession ID: P42772 cyclin-dependent kinase inhibitor 1A (CDKN1A) UniProt Accession ID: Q6FI05 cyclin-dependent kinase inhibitor 1B (CDKN1B) UniProt
- FasL: symbol S_56; in cytosol; initial 0; levels 0-1. Fas ligand (TNF superfamily, member 6) UniProt Accession ID: P48023
- IL2RA: symbol S_57; in cytosol; initial 0; levels 0-1. Formation of the interleukin 2 high affinity receptor complex with the interleukin 2 receptor: alpha, beta, gamma
- PDGFR: symbol S_58; in cytosol; initial 0; levels 0-1. platelet-derived growth factor receptor, alpha polypeptide UniProt AccessionID: P09619
- GAP: symbol S_59; in cytosol; initial 0; levels 0-1. GTPase-activating protein 1 (GAP1) [fruit fly] UniProt ID: P48423 Gene Name: gap1
- LCK: symbol S_60; in cytosol; initial 0; levels 0-1. lymphocyte specific Src-family protein tyrosine kinase p56lck UniProt ID: P06239 Gene Name: LCK
- TBET: symbol S_61; in cytosol; initial 0; levels 0-1. T-box expressed in T cells T-box 21 (TBX21) UniProt Accession ID: Q9UL17

Logical rules
- BclxL: level 1 if S_54 = 1 and not (S_30 = 1 or S_20 = 1 or S_53 = 1 or S_33 = 1) or S_39 = 1 and not (S_30 = 1 or S_20 = 1 or S_53 = 1 or S_33 = 1); otherwise 0
   inputs: Apoptosis (inhibits), GZMB (inhibits), STAT3 (activates), NFKB (activates), BID (inhibits), DISC (inhibits)
   STAT3 positively regulates Bclxl [1]. NFKB positively regulates Bclxl [1, 4, 5].
- SMAD: level 1 if S_21 = 1 and not (S_33 = 1); otherwise 0
   inputs: Apoptosis (inhibits), GPCR (activates)
   GPCR positively regulates SMAD [1, 2]. Apoptosis negatively regulates SMAD [1]
- SPHK1: level 1 if S_58 = 1 and not (S_33 = 1); otherwise 0
   inputs: Apoptosis (inhibits), PDGFR (activates)
   PDGFR positively regulates SPHK1 [1, 2, 3]. Apoptosis negatively regulates SPHK1 [1].
- Ceramide: level 1 if S_28 = 1 and not (S_33 = 1 or S_18 = 1); otherwise 0
   inputs: Apoptosis (inhibits), S1P (inhibits), Fas (activates)
   Fas positively regulates Ceramide [1]. Apoptosis negatively regulates Ceramide [1]. S1P negatively regulates Ceramide [1, 2].
- CTLA4: level 1 if S_7 = 1 and not (S_33 = 1); otherwise 0
   inputs: Apoptosis (inhibits), TCR (activates)
   TCR positively regulates CTLA4 [1, 2]. Apoptosis negatively regulates CTLA4 [1].
- TCR: level 1 if S_51 = 1 and not (S_6 = 1 or S_33 = 1); otherwise 0
   inputs: Apoptosis (inhibits), CTLA4 (inhibits), Stimuli (activates)
   Stimuli positively regulates TCR [1, 2]. Apoptosis negatively regulates TCR [1]. CTLA4 negatively regulates TCR [1, 3].
- PI3K: level 1 if S_58 = 1 and not (S_33 = 1) or S_17 = 1 and not (S_33 = 1); otherwise 0
   inputs: Apoptosis (inhibits), RAS (activates), PDGFR (activates)
   RAS or PDGFR independently positively regulate PI3K [1, 2, 3]. Apoptosis negatively regulates PI3K [1].
- Proliferation: level 1 if S_54 = 1 and not (S_33 = 1 or S_55 = 1); otherwise 0
   inputs: Apoptosis (inhibits), STAT3 (activates), P27 (inhibits)
   STAT3 positively regulates Proliferation [1]. Apoptosis negatively regulates Proliferation [1]. P27 negatively regulates Proliferation [1, 2].
- IL2RB: level 1 if S_29 = 1 and (S_4 = 1 or S_34 = 1) and not (S_33 = 1); otherwise 0
   inputs: IL15 (activates), Apoptosis (inhibits), IL2RBT (activates), IL2 (activates)
   Il2RBT in conjunction with either IL15 or IL2 positively regulates IL2RB [1, 2, 3, 4]. Apoptosis negatively regulates IL2RB [1].
- sFas: level 1 if S_22 = 1 and not (S_33 = 1); otherwise 0
   inputs: FasT (activates), Apoptosis (inhibits)
   FasT positively regulates sFas [1]. Apoptosis negatively regulates sFas [1].
- SOCS: level 1 if S_26 = 1 and not (S_4 = 1 or S_34 = 1 or S_33 = 1); otherwise 0
   inputs: IL15 (inhibits), Apoptosis (inhibits), JAK (activates), IL2 (inhibits)
   JAK positively regulates SOCS [1, 2]. Apoptosis negatively regulates SOCS [1]. IL15 negatively regulates SOCS [1]. IL2 negatively regulates SOCS [1]
- P2: level 1 if S_38 = 1 and not (S_33 = 1 or S_47 = 1) or S_15 = 1 and not (S_33 = 1 or S_47 = 1); otherwise 0
   inputs: Apoptosis (inhibits), P2 (activates), IFNG (activates), Stimuli2 (inhibits)
   IFNG positively regulates P2 [1]. P2 positively regulates P2 [1]. Apoptosis negatively regulates P2 [1]. Stimuli2 negatively regulates P2 [1].
- FYN: level 1 if S_7 = 1 and not (S_33 = 1) or S_10 = 1 and not (S_33 = 1); otherwise 0
   inputs: Apoptosis (inhibits), TCR (activates), IL2RB (activates)
   TCR positively regulates FYN [1, 2]. IL2RB positively regulates FYN [1, 3]. Apoptosis negatively regulates FYN [1].
- RAS: level 1 if S_32 = 1 and not (S_59 = 1 or S_33 = 1) or S_52 = 1 and not (S_59 = 1 or S_33 = 1); otherwise 0
   inputs: Apoptosis (inhibits), GRB2 (activates), PLCG1 (activates), GAP (inhibits)
   GRB2 positively regulates Ras [1]. PDGFR positively regulates Ras [1]. Apop
- S1P: level 1 if S_3 = 1 and not (S_33 = 1 or S_5 = 1); otherwise 0
   inputs: Apoptosis (inhibits), Ceramide (inhibits), SPHK1 (activates)
   SPHK1 positively regulates S1P [1, 2, 3]. Apoptosis negatively regulates S1P [1]. Ceramide negatively regulates S1P [1, 4]
- TPL2: level 1 if S_14 = 1 and not (S_33 = 1) or S_8 = 1 and S_45 = 1 and not (S_33 = 1); otherwise 0
   inputs: Apoptosis (inhibits), TNF (activates), PI3K (activates), TAX (activates)
   TAX positively regulates Tpl2 [1, 4]. PI3K in conjunction with TNF positively regulates Tpl2 [1, 2, 3]. Apoptosis negatively regulates Tpl2 [1].
- BID: level 1 if S_23 = 1 and not (S_1 = 1 or S_33 = 1 or S_48 = 1) or S_30 = 1 and not (S_1 = 1 or S_33 = 1 or S_48 = 1); otherwise 0
   inputs: BclxL (inhibits), MCL1 (inhibits), Apoptosis (inhibits), GZMB (activates), Caspase (activates)
   Caspase positively regulates BID [1, 3, 4]. GZMB positively regulates BID [1, 2, 5, 6]. Apoptosis negatively regulates BID [1]. Bclxl negatively regulates BID [1]. MCL1 negatively regulates BID [1, 7].
- GPCR: level 1 if S_18 = 1 and not (S_33 = 1); otherwise 0
   inputs: Apoptosis (inhibits), S1P (activates)
   S1P positively regulates GPCR [1, 2, 3, 4]. Apoptosis negatively regulates GPCR [1].
- FasT: level 1 if S_39 = 1 and not (S_33 = 1); otherwise 0
   inputs: Apoptosis (inhibits), NFKB (activates)
   NFKB positively regulates FasT [1, 2]. Apoptosis negatively regulates FasT [1].
- Caspase: level 1 if S_30 = 1 and S_20 = 1 and not (S_33 = 1 or S_43 = 1) or S_41 = 1 and S_20 = 1 and not (S_33 = 1 or S_43 = 1) or S_53 = 1 and not (S_33 = 1); otherwise 0
   inputs: Apoptosis (inhibits), GZMB (activates), BID (activates), DISC (activates), TRADD (activates), IAP (inhibits)
   BID in conjunction with either TRADD or GZMB positively regulates Caspase [1, 2, 6, 7, 8, 9]. DISC positively regulates Caspsase [1, 2]. Apoptosis negatively regulates Caspase [1]. IAP negatively regulates Caspase [1, 3, 4, 5].
- MEK: level 1 if S_17 = 1 and not (S_33 = 1); otherwise 0
   inputs: Apoptosis (inhibits), RAS (activates)
   RAS positively regulates Mek [1]. Apoptosis negatively regulates Mek [1].
- IFNGT: level 1 if S_44 = 1 and not (S_33 = 1) or S_54 = 1 and not (S_33 = 1) or S_61 = 1 and not (S_33 = 1); otherwise 0
   inputs: Apoptosis (inhibits), NFAT (activates), STAT3 (activates), TBET (activates)
   STAT3 positively regulates IFNGT [1]. NFAT positively regulates IFNGT [1, 2]. TBET positively regulates IFNGT [1, 3]. Apoptosis negatively regulates IFNGT [1].
- JAK: level 1 if S_10 = 1 and not (S_13 = 1 or S_12 = 1 or S_33 = 1) or S_57 = 1 and not (S_13 = 1 or S_12 = 1 or S_33 = 1) or S_49 = 1 and not (S_13 = 1 or S_12 = 1 or S_33 = 1) or S_38 = 1 and not (S_13 = 1 or S_12 = 1 or S_33 = 1); otherwise 0
   inputs: SOCS (inhibits), IL2RA (activates), Apoptosis (inhibits), IFNG (activates), RANTES (activates), CD45 (inhibits), IL2RB (activates)
   IFNG positively regulates JAK [1, 2]. IL2RA positively regulates JAK [1, 3, 4]. IL2RB positively regulates JAK [1, 6]. RANTES positively regulates JAK [1, 7]. Apoptosis negatively regulates JAK [1]. CD45 negatively regulates JAK [1, 5]. SOCS negatively regulates JAK [1].
- A20: level 1 if S_39 = 1 and not (S_33 = 1); otherwise 0
   inputs: Apoptosis (inhibits), NFKB (activates)
   NFKB positively regulates A20 [1]. Apoptosis negatively regulates A20 [1].
- Fas: level 1 if S_22 = 1 and S_56 = 1 and not (S_33 = 1 or S_11 = 1); otherwise 0
   inputs: FasT (activates), Apoptosis (inhibits), FasL (activates), sFas (inhibits)
   FasT in conjunction with FasL positively regulates FAS [1, 2]. Apoptosis negatively regulates Fas [1]. sFAS negatively regulates Fas [1, 3]
- IL2RBT: level 1 if S_36 = 1 and S_61 = 1 and not (S_33 = 1); otherwise 0
   inputs: Apoptosis (inhibits), ERK (activates), TBET (activates)
   ERK and TBET in conjunction activates IL2RBT [1, 2, 3, 4]. Apoptosis negatively regulates IL2RBT [1].
- GZMB: level 1 if S_61 = 1 and not (S_33 = 1) or S_46 = 1 and S_38 = 1 and not (S_33 = 1); otherwise 0
   inputs: Apoptosis (inhibits), CREB (activates), IFNG (activates), TBET (activates)
   CREB in conjunction with IFNG positively regulate GZMB [1]. TBET positively regulates GZMB [1, 2]. Apoptosis negatively regulates GZMB [1].
- PLCG1: level 1 if S_52 = 1 and not (S_33 = 1) or S_58 = 1 and not (S_33 = 1); otherwise 0
   inputs: Apoptosis (inhibits), GRB2 (activates), PDGFR (activates)
   GRB2 positively regulates PLCG1 [1]. PDGFR positively regulates PLCG1 [1, 2]. Apoptosis negatively regulates PLCG1 [1].
- Apoptosis: level 1 if S_33 = 1 or S_23 = 1; otherwise 0
   inputs: Apoptosis (activates), Caspase (activates)
   Apoptosis positively regulates Apoptosis [1]. Caspase positively regulates Apoptosis [1].
- IL2: level 1 if S_44 = 1 and not (S_33 = 1 or S_61 = 1) or S_54 = 1 and not (S_33 = 1 or S_61 = 1) or S_39 = 1 and not (S_33 = 1 or S_61 = 1); otherwise 0
   inputs: Apoptosis (inhibits), NFAT (activates), NFKB (activates), STAT3 (activates), TBET (inhibits)
   STAT3 positively regulates IL2 [1]. NFAT positively regulates IL2 [1, 3]. NFKB positively regulates IL2 [1, 3, 4, 5]. Apoptosis negatively regulates IL2 [1]. TBET negatively regulates IL2 [1, 2].
- IL2RAT: level 1 if S_34 = 1 and (S_39 = 1 or S_54 = 1) and not (S_33 = 1); otherwise 0
   inputs: Apoptosis (inhibits), IL2 (activates), NFKB (activates), STAT3 (activates)
   IL2 in conjunction with either STAT3 or NFKB positively regulates IL2RAT [1, 2, 3, 4]. Apoptosis negatively regulates IL2RAT [1].
- ERK: level 1 if S_24 = 1 and S_8 = 1 and not (S_33 = 1); otherwise 0
   inputs: Apoptosis (inhibits), PI3K (activates), MEK (activates)
   MEK in conjunction with PI3K positively regulates Erk [1, 2, 3]. Apoptosis negatively regulates Erk [1].
- IFNG: level 1 if S_4 = 1 and S_25 = 1 and not (S_2 = 1 or S_33 = 1 or S_15 = 1) or S_34 = 1 and S_25 = 1 and not (S_2 = 1 or S_33 = 1 or S_15 = 1) or S_51 = 1 and S_25 = 1 and not (S_2 = 1 or S_33 = 1 or S_15 = 1); otherwise 0
   inputs: IFNGT (activates), IL15 (activates), Apoptosis (inhibits), P2 (inhibits), Stimuli (activates), IL2 (activates), SMAD (inhibits)
   IL15 positively regulates IFNG [1]. IL2 positively regulates IFNG [1]. IFNG
- NFKB: level 1 if S_40 = 1 and S_43 = 1 and S_41 = 1 and not (S_33 = 1) or S_8 = 1 and not (S_33 = 1) or S_19 = 1 and not (S_33 = 1); otherwise 0
   inputs: Apoptosis (inhibits), FLIP (activates), PI3K (activates), TPL2 (activates), IAP (activates), TRADD (activates)
   PI3K positively regulates NFKB [1]. TPL2 positively regulates NFKB [1]. FLIP in conjunction with TRADD and IAP positively regulates NFKB [1, 2]. Apoptosis negatively regulates NFKB [1].
- FLIP: level 1 if S_39 = 1 and not (S_53 = 1 or S_33 = 1) or S_46 = 1 and S_38 = 1 and not (S_53 = 1 or S_33 = 1); otherwise 0
   inputs: Apoptosis (inhibits), NFKB (activates), DISC (inhibits), CREB (activates), IFNG (activates)
   NFKB positively regulates FLIP [1, 2]. CREB in conjunction with IFNG positively regulates FLIP [1, 3, 4]. Apoptosis negatively regulates FLIP [1]. DISC negatively regulates FLIP [1].
- TRADD: level 1 if S_45 = 1 and not (S_27 = 1 or S_33 = 1 or S_43 = 1); otherwise 0
   inputs: Apoptosis (inhibits), TNF (activates), A20 (inhibits), IAP (inhibits)
   TNF positively regulates TRADD [1]. Apoptosis negatively regulates TRADD [1]. A20 directly inhibits TRADD [1, 3]. IAP directly inhibits TRADD [1, 2]
- Cytoskeleton_signaling: level 1 if S_16 = 1 and not (S_33 = 1); otherwise 0
   inputs: Apoptosis (inhibits), FYN (activates)
   FYN positively regulates Cytoskeleton_signaling [1]. Apoptosis negatively regulates Cytoskeleton_signaling [1].
- IAP: level 1 if S_39 = 1 and not (S_33 = 1 or S_20 = 1); otherwise 0
   inputs: Apoptosis (inhibits), NFKB (activates), BID (inhibits)
   NFKB activates the transcription of IAP [1, 2, 3]. BID negatively regulates IAP [1]. Apoptosis negatively regulates IAP [1]
- NFAT: level 1 if S_8 = 1 and not (S_33 = 1); otherwise 0
   inputs: Apoptosis (inhibits), PI3K (activates)
   PI3K positively regulates NFAT [1]. Apoptosis negatively regulates NFAT [1].
- TNF: level 1 if S_39 = 1 and not (S_33 = 1); otherwise 0
   inputs: Apoptosis (inhibits), NFKB (activates)
   NFKB positively regulates TNF [1, 2]. Apoptosis negatively regulates TNF [1]
- CREB: level 1 if S_36 = 1 and S_31 = 1 and not (S_33 = 1); otherwise 0
   inputs: Apoptosis (inhibits), ERK (activates), IFN (activates)
   ERK positively regulates CREB [1, 3, 4]. IFN positively regulates CREB [1, 2]. Apoptosis negatively regulates CREB [1].
- MCL1: level 1 if S_10 = 1 and S_8 = 1 and S_39 = 1 and S_54 = 1 and not (S_33 = 1); otherwise 0
   inputs: Apoptosis (inhibits), PI3K (activates), NFKB (activates), STAT3 (activates), IL2RB (activates)
   IL2RB, NFKB, PI3K, and STAT3 all in conjunction positively regulates MCL1 [1, 2, 3, 4, 5, 6, 7, 8]. Apoptosis negatively regulates MCL1 [1].
- RANTES: level 1 if S_39 = 1 and not (S_33 = 1); otherwise 0
   inputs: Apoptosis (inhibits), NFKB (activates)
   NFKB positively regulates RANTES [1, 2, 3]. Apoptosis negatively regulates RANTES [1].
- ZAP70: level 1 if S_60 = 1 and not (S_16 = 1 or S_33 = 1); otherwise 0
   inputs: LCK (activates), Apoptosis (inhibits), FYN (inhibits)
   LCK positively regulates ZAP70 [1, 2, 3]. FYN negatively regulates ZAP70 [1]. Apoptosis negatively regulates ZAP70 [1].
- GRB2: level 1 if S_50 = 1 and not (S_33 = 1) or S_10 = 1 and not (S_33 = 1); otherwise 0
   inputs: Apoptosis (inhibits), ZAP70 (activates), IL2RB (activates)
   ZAP70 positively regulates Grb2 [1]. IL2RB positively regulates Grb2 [1, 2]. Apoptosis negatively regulates Grb2 [1].
- DISC: level 1 if S_22 = 1 and (S_34 = 1 and S_28 = 1 or S_28 = 1 and not (S_40 = 1) or S_5 = 1) and not (S_33 = 1); otherwise 0
   inputs: FasT (activates), Apoptosis (inhibits), FLIP (inhibits), Ceramide (activates), IL2 (activates), Fas (activates)
   Ceramide positively regulates DISC [1]. FasT in conjunction with either Fas or IL2 activates DISC [1, 2, 3, 4]. FLIP negative regulates DISC [1, 5]. Apoptosis negatively regulates DISC [1].
- STAT3: level 1 if S_26 = 1 and not (S_33 = 1); otherwise 0
   inputs: Apoptosis (inhibits), JAK (activates)
   JAK positively regulates STAT3 [1, 2, 3]. Apoptosis negatively regulates STAT3 [1]
- P27: level 1 if S_54 = 1 and not (S_33 = 1); otherwise 0
   inputs: Apoptosis (inhibits), STAT3 (activates)
   STAT3 positively regulates p27 [1, 2]. Apoptosis negatively regulates p27 [1].
- FasL: level 1 if S_44 = 1 and not (S_33 = 1) or S_39 = 1 and not (S_33 = 1) or S_54 = 1 and not (S_33 = 1) or S_36 = 1 and not (S_33 = 1); otherwise 0
   inputs: Apoptosis (inhibits), ERK (activates), NFAT (activates), STAT3 (activates), NFKB (activates)
   ERK positively regulates FASL [1]. STAT3 positively regulates FASL [1]. NFKB positively regulates FASL [1, 2]. NFAT positively regulates FASL [1, 3]. Apoptosis negatively regulates FASL [1].
- IL2RA: level 1 if S_34 = 1 and S_35 = 1 and not (S_57 = 1 or S_33 = 1); otherwise 0
   inputs: IL2RA (inhibits), Apoptosis (inhibits), IL2 (activates), IL2RAT (activates)
   IL2 positively regulates IL2RA [1, 3]. IL2RA positively regulates IL2RA [1, 2]. IL2RAT positively regulates IL2RA [1]. Apoptosis negatively regulates IL2RA [1]
- PDGFR: level 1 if S_37 = 1 and not (S_33 = 1) or S_18 = 1 and not (S_33 = 1); otherwise 0
   inputs: Apoptosis (inhibits), PDGF (activates), S1P (activates)
   S1P positively regulates PDGFR [1, 2]. PDGF positively regulates PDGFR [1, 2]. Apoptosis negatively regulates PDGFR [1].
- GAP: level 1 if S_58 = 1 and S_59 = 1 and not (S_4 = 1 or S_33 = 1 or S_34 = 1) or S_17 = 1 and not (S_4 = 1 or S_33 = 1 or S_34 = 1); otherwise 0
   inputs: IL15 (inhibits), Apoptosis (inhibits), RAS (activates), IL2 (inhibits), GAP (activates), PDGFR (activates)
   RAS positively regulates GAP [1, 2]. GAP in conjunction with PDGFR positively regulate GAP [1, 3]. Apoptosis negatively regulates GAP [1]. IL15 negatively regulates GAP [1]. IL2 negatively regulates GAP [1].
- LCK: level 1 if S_7 = 1 and not (S_33 = 1 or S_50 = 1) or S_13 = 1 and not (S_33 = 1) or S_10 = 1 and not (S_33 = 1 or S_50 = 1); otherwise 0
   inputs: Apoptosis (inhibits), ZAP70 (inhibits), CD45 (activates), TCR (activates), IL2RB (activates)
   CD45 activates LCK [1, 2, 5]. IL2RB activates LCK [1, 7]. TCR activates LCK [1, 2, 4, 5, 6]. Apoptosis negatively regulates LCK [1]. ZAP70 negatively regulates LCK [1]
- TBET: level 1 if S_26 = 1 and not (S_33 = 1) or S_61 = 1 and not (S_33 = 1); otherwise 0
   inputs: Apoptosis (inhibits), JAK (activates), TBET (activates)
   TBET positively regulates itself [1]. JAK positively regulates TBET [1, 2]. Apoptosis negatively regulates TBET [1]